Key advances in treatment options for patients with HAE
Advances in Drug Allergy, Urticaria, Angioedema and Anaphylaxis in 2018. Rachel L. Miller, et al. J Allergy Clin Immunol. ;144(2):381-392. PMC6688939, F2

C21 inhibitor protein inhibits the kallikrein-kininogen pathway in multiple places as shown leading to decreased generation of bradykinin. However, patients with HAE are missing or have dysfunctional C1 inhibitor protein. FDA approved therapies for patients with HAE are shown in blue. Investigational therapies for patients with HAE are shown in yellow. Each of these therapies leads to decreased bradykinin generation by impacting the kallikrein-kininogen pathway as shown. Investigational therapies include CSL312, which is a recombinant fully human monoclonal antibody that blocks Factor XIIa, ADVM-53, which is a gene therapy aimed at correcting the C1-inhibitor deficiency, BCX7353, KVD900 and ATN249 which are oral kallikrein inhibitors, PKKRx which is an anti-sense oligonucleotide to reduce the production of prekallikrein, and PHA121 which is an oral bradykinin receptor antagonist.Abbreviations: HAE: hereditary angioedema; FDA: food and drug administration; PKK: prekallikrein

Possible Homo sapiens genes, matched automatically to the figure's text: APBA1, SERPING1, KLK4, NEUROD1, TUBB4B
